One subsystem of OptFlux repository model iCM925, a genome-scale metabolic model of an organism that the file does not name: 1 reaction and 1 gene.

reaction | equation | compartment | EC | gene rule | PMID
Malate dehydrogenase | h + nadh + oaa → mal-L + nad | cytoplasm | 1.1.1.299, 1.1.1.37 | Cbei_0331 | -

Subsystem: Carbon fixation in photosynthetic organisms /// Citrate cycle (TCA cycle) /// Pyruvate metabolism /// Reductive carboxylate cycle (CO2 fixation) /// Glyoxylate and dicarboxylate metabolism